Organism: Homo sapiens

Complexes listed under this subunit:
1. [this subunit] x6 [PDB; PDB:6ohr]

Subunit: PLD1